Candidate Homo sapiens genes, from OCR of the figure and alias matching: TF, NOX1, CYBB, NOX4, NOX3, XDH, NOX5, MAOA, MAPK10, MAPK14, NFE2L2, JUNB, FOS, SP1, NFIX, CAT, GSR, CYP1A1, TXN2, GPX1, GSTT2, GPX3, TXNRD2, NQO1, SOD1, GCLC, SOD2, UGT1A6, SOD3

Caption: The oxidative stress response pathway showing gene interactions in ROS regulation and antioxidant defense. Blue arrows indicate ROS-driven adaptive signaling, red arrows represent MAP kinase–mediated gene induction, and green arrows denote inhibitory control of ROS-producing systems. Pink-highlighted genes (GPX1, GSR, CAT, SOD1/2, HMOX1, NFE2L2, and XDH) are study-specific query genes analyzed in Cytoscape, Version 3.10.3. Abbreviations: NOX1/3/4/5: NADPH Oxidase Isoforms 1/3/4/5; CYBB: Cytochrome b-245 Beta Chain; XDH: Xanthine Dehydrogenase; MAOA: Monoamine Oxidase A; ROS: Reactive Oxygen Species; MAPK10: Mitogen-Activated Protein Kinase 10 (JNK3); MAPK14: Mitogen-Activated Protein Kinase 14 (p38α); NFE2L2: Nuclear Factor Erythroid 2-Like 2 (Nrf2); NFKB1: Nuclear Factor Kappa B Subunit 1; SP1: Specificity Protein 1; JUNB: JunB Proto-Oncogene; FOS: Fos Proto-Oncogene; CAT: Catalase; TXN2: Thioredoxin 2; TXNRD1/2: Thioredoxin Reductase 1/2; GCLC: Glutamate-Cysteine Ligase Catalytic Subunit; MT1X: Metallothionein 1X; HMOX1: Heme Oxygenase 1; GPX1/3: Glutathione Peroxidase 1/3; NQO1: NAD(P)H Quinone Dehydrogenase 1; UGT1A6: UDP-Glucuronosyltransferase 1A6; GSR: Glutathione-Disulfide Reductase; GSTT2: Glutathione S-Transferase Theta 2; MGST1: Microsomal Glutathione S-Transferase 1; SOD1/2/3: Superoxide Dismutases 1/2/3; NFIX: Nuclear Factor I/X; CYP1A1: Cytochrome P450 Family 1 Subfamily A Member 1
Paper: Antioxidant and oxidative enzymes, genetic variants, and cofactors as prognostic biomarkers of COVID-19 severity and mortality: a systematic review. Shukur Wasman Smail, et al. Front Mol Biosci. 2025;12(NA). PMC12590006, F10
Pathway figure: Oxidative stress response pathway showing gene interactions in ROS regulation and antioxidant defense
